Pathway: menaquinone biosynthesis
Organism: Burkholderia cenocepacia (strain ATCC BAA-245 / DSM 16553 / LMG 16656 / NCTC 13227 / J2315 / CF5610) (Burkholderia cepacia (strain J2315))

Class: Quinol/quinone metabolism

Sub-pathway: menaquinol from 1,4-dihydroxy-2-naphthoate
Step 2 of 2: Ubiquinone/menaquinone biosynthesis C-methyltransferase UbiE, gene ubiE (BceJ2315_08630), UniProt B4EBC4, EC 2.1.1.163, 2.1.1.201
  a 2-demethylmenaquinol + S-adenosyl-L-methionine = a menaquinol + S-adenosyl-L-homocysteine + H(+) [RHEA:42640]
  a 2-methoxy-6-(all-trans-polyprenyl)benzene-1,4-diol + S-adenosyl-L-methionine = a 5-methoxy-2-methyl-3-(all-trans-polyprenyl)benzene-1,4-diol + S-adenosyl-L-homocysteine + H(+) [RHEA:28286]
  Evidence for the pathway: by sequence model
